Histidine biosynthesis I

Organism: Oryza sativa
Source: Plant Reactome R-OSA-1119509; GO: L-histidine biosynthetic process (GO:0000105)

Parent pathway: Amino acid biosynthesis

histidine biosynthesis I
Developed by Gramene.org
References, PMID: 16547652

Steps in order:

Step 1. ATP phosphoribosyltransferase
5-phosphoribosyl 1-pyrophosphate is converted to phosphoribosyl-ATP by enzymatic activity of ATP phosphoribosyltransferase.
Reaction: PRPP + ATP => phosphoribosyl-ATP + PPi
Compartment: plastid stroma
Catalysed by: ATP phosphoribosyltransferase (LOC_OS03G04169.1) (Os03g0134300), ATP phosphoribosyltransferase activity (EC 2.4.2.17)
Where:
  PRPP = 5-O-phosphono-alpha-D-ribofuranosyl diphosphate
  phosphoribosyl-ATP = 1-(5-phospho-D-ribosyl)-ATP
Next: step 2

Step 2. Phosphoribosyl-ATP pyrophosphatase
Phosphoribosyl-ATP is converted to phosphoribosyl-AMP by enzymatic activity of phosphoribosyl-ATP pyrophosphatase.
Reaction: phosphoribosyl-ATP + H2O => PPi + phosphoribosyl-AMP
Compartment: plastid stroma
Catalysed by: phosphoribosyl-ATP pyrophosphohydrolase (LOC_OS01G16940.1) (Os01g0276500), phosphoribosyl-ATP diphosphatase activity (EC 3.6.1.31)
Where:
  phosphoribosyl-AMP = 1-(5-phospho-beta-D-ribosyl)-5'-AMP
Next: step 3

Step 3. Phosphoribosyl-AMP cyclohydrolase
Phosphoribosyl-AMP is converted to phosphoribosylformiminoAICAR-phosphate by enzymatic activity of phosphoribosyl-ATP pyrophosphatase.
Reaction: phosphoribosyl-AMP + H2O => phosphoribosylformiminoAICAR-phosphate
Compartment: plastid stroma
Catalysed by: phosphoribosyl-ATP pyrophosphohydrolase (LOC_OS01G16940.1) (Os01g0276500), phosphoribosyl-AMP cyclohydrolase activity (EC 3.5.4.19)
Where:
  phosphoribosylformiminoAICAR-phosphate = 1-(5-phospho-beta-D-ribosyl)-5-[(5-phospho-beta-D-ribosylamino)methylideneamino]imidazole-4-carboxamide
Next: step 4

Step 4. N-(5'-phospho-D-ribosylformimino)-5-amino-1-(5''-phosphoribosyl)-4- imidazole carboxamide isomerase
PhosphoribosylformiminoAICAR-phosphate is converted to phosphoribosylformimino-AICAR-P by enzymatic activity of 1-(5-phosphoribosyl)-5-((5-phosphoribosylamino)methylideneamino)imidazole-4-carboxamide isomerase.
Reaction: phosphoribosylformiminoAICAR-phosphate => phosphoribulosylformimino-AICAR-P
Compartment: plastid stroma
Catalysed by: 1-(5-phosphoribosyl)-5-((5-phosphoribosylamino)methylideneamino)imidazole-4-carboxamide isomerase (LOC_OS05G33260.1) (OsI_19895), 1-(5-phosphoribosyl)-5-[(5-phosphoribosylamino)methylideneamino]imidazole-4-carboxamide isomerase activity (EC 5.3.1.16)
Where:
  phosphoribulosylformimino-AICAR-P = 5-[(5-phospho-1-deoxy-D-ribulos-1-ylimino)methylamino]-1-(5-phospho-beta-D-ribosyl)imidazole-4-carboxamide
Next: step 5

Step 5. Imidazoleglycerol phosphate synthase
Phosphoribulosylformimino-AICAR-P is converted to D-erythro-imidazole-glycerol-phosphate by enzymatic activity of 1-(5-phosphoribosyl)-5-((5-phosphoribosylamino)methylideneamino)imidazole-4-carboxamide isomerase.
Reaction: phosphoribulosylformimino-AICAR-P + L-Gln => D-erythro-imidazole-glycerol-phosphate + L-Glu + AICAR
Compartment: plastid stroma
Catalysed by: 1-(5-phosphoribosyl)-5-((5-phosphoribosylamino)methylideneamino)imidazole-4-carboxamide isomerase (LOC_OS05G33260.1) (OsI_19895), pentosyltransferase activity (EC 2.4.2)
Where:
  L-Gln = L-glutamine zwitterion
  D-erythro-imidazole-glycerol-phosphate = D-erythro-1-(imidazol-4-yl)glycerol 3-phosphate
  L-Glu = L-glutamate(1-)
  AICAR = 5-amino-1-(5-phospho-D-ribosyl)imidazole-4-carboxamide(2-)
Next: step 6

Step 6. Imidazoleglycerol-phosphate dehydratase
D-erythro-imidazole-glycerol-phosphate is converted to imidazole acetol-phosphate by enzymatic activity of imidazoleglycerol-phosphate dehydratase.
Reaction: D-erythro-imidazole-glycerol-phosphate => imidazole acetol-phosphate + H2O
Compartment: plastid stroma
Catalysed by: imidazoleglycerol-phosphate dehydratase (LOC_OS04G52710.1), imidazoleglycerol-phosphate dehydratase activity (EC 4.2.1.19)
Where:
  imidazole acetol-phosphate = 3-(imidazol-4-yl)-2-oxopropyl dihydrogen phosphate
Next: step 7

Step 7. Histidinol-phosphate aminotransferase
Imidazole acetol-phosphate is converted to L-histidinol-phosphate by enzymatic activity of histidinol-phosphate transaminase.
Reaction: imidazole acetol-phosphate + L-Glu => L-histidinol-phosphate + 2OG
Compartment: plastid stroma
Catalysed by: histidinol-phosphate transferase (LOC_OS02G47940.1) (Os02g0709200), L-histidinol-phosphate:2-oxoglutarate transaminase activity (EC 2.6.1.9)
Where:
  2OG = 2-oxoglutarate(2-)
Next: step 8

Step 8. Histidinol-phosphatase
L-histidinol-phosphate is converted to histidinol by enzymatic activity of inositol-phosphate phosphatase.
Reaction: L-histidinol-phosphate + H2O => L-histidinol + Pi
Compartment: plastid stroma
Catalysed by: inositol-phosphate phosphatase (LOC_OS07G09330.1) (Os07g0191000), histidinol-phosphatase activity (EC 3.1.3.15)
Next: step 9

Step 9. Histidinol dehydrogenase
Histidinol is converted to histidinal by enzymatic activity of histidinol dehydrogenase.
Reaction: L-histidinol + NAD+ => NADH + L-histidinal
Compartment: plastid stroma
Catalysed by: histidinol dehydrogenase (LOC_OS01G13190.1) (HDH), histidinol dehydrogenase activity (EC 1.1.1.23)
Next: step 10

Step 10. Histidinol dehydrogenase
Histidinal is converted to L-histidine by enzymatic activity of histidinol dehydrogenase.
Reaction: NAD+ [plastid stroma] + H2O [plastid stroma] + L-histidinal [plastid stroma] => L-His [cytosol] + NADH [plastid stroma]
Catalysed by: histidinol dehydrogenase (LOC_OS01G13190.1) (HDH) [plastid stroma], histidinol dehydrogenase activity (EC 1.1.1.23)
Where:
  L-His = L-histidine zwitterion

Members (6): HDH, LOC_Os04g52710, Os01g0276500, Os02g0709200, Os03g0134300, Os07g0191000
Oryza sativa Indica Group genes: OsI_19895